MNXR144000: reaction in the MetaNetX namespace

Reaction: di-trans,octa-cis-undecaprenyl diphosphate (MNXM1364683) + di-trans,octa-cis-undecaprenyl phosphate (MNXM1372532) + a peptidoglycan-minor wall teichoic acid complex (B. subtilis 168) (MNXM166810) = di-trans,octa-cis-undecaprenyl diphospho-[N-acetyl-alpha-D-glucosaminyl-(1->4)]-N-acetyl-alpha-D-muramoyl-L-alanyl-D-glutamyl-meso-2,6-diaminopimeloyl-D-alanyl-D-alanine (MNXM1370101) + a polyisoprenyl-minor wall teichoic acid (B. subtilis 168) (MNXM164493) + H2O (WATER)
Not balanced or not checked.
Compounds:
- di-trans,octa-cis-undecaprenyl diphosphate (MNXM1364683; chebi:58405), C55H89O7P2, charge -3, SMILES CC(C)=CCC/C(C)=C/CC/C(C)=C/CC/C(C)=C\CC/C(C)=C\CC/C(C)=C\CC/C(C)=C\CC/C(C)=C\CC/C(C)=C\CC/C(C)=C\CC/C(C)=C\COP(=O)([O-])OP(=O)([O-])[O-]
- di-trans,octa-cis-undecaprenyl phosphate (MNXM1372532; chebi:60392), C55H89O4P, charge -2, SMILES CC(C)=CCC/C(C)=C/CC/C(C)=C/CC/C(C)=C\CC/C(C)=C\CC/C(C)=C\CC/C(C)=C\CC/C(C)=C\CC/C(C)=C\CC/C(C)=C\CC/C(C)=C\COP(=O)([O-])[O-]
- a peptidoglycan-minor wall teichoic acid complex (B. subtilis 168) (MNXM166810; metacycM:Minor-Teichoic-Bacillus-peptidoglycan), C87H141N12O66P4*, charge -6, SMILES [*]O[C@@H]1[C@@H](O)[C@H](O[C@H]2[C@@H](O)[C@@H](CO)O[C@@H](OP(=O)([O-])OC[C@H]3O[C@@H](O[C@H]4[C@@H](O)[C@@H](CO)O[C@@H](OP(=O)([O-])OC[C@@H](O)COP(=O)([O-])O[C@H]5[C@H](O)[C@H](NC(C)=O)[C@H](OC6[C@@H](CO)O[C@H](OP(=O)([O-])OC[C@H]7O[C@H](O)[C@H](NC(C)=O)[C@@H](O[C@H](C)C(=O)N[C@@H](C)C(=O)N[C@H](CCC(=O)N[C@@H](CCC[C@@H]([NH3+])C(=O)[O-])C(=O)N[C@H](C)C(=O)N[C@H](C)C(=O)[O-])C(=O)[O-])[C@@H]7O[C@@H]7O[C@H](CO)[C@@H](O)[C@H](O)[C@H]7NC(C)=O)[C@H](NC(C)=O)[C@H]6O)O[C@@H]5CO)[C@@H]4NC(C)=O)[C@H](O)[C@@H](O)[C@@H]3O)[C@@H]2NC(C)=O)O[C@H](CO)[C@H]1O
- di-trans,octa-cis-undecaprenyl diphospho-[N-acetyl-alpha-D-glucosaminyl-(1->4)]-N-acetyl-alpha-D-muramoyl-L-alanyl-D-glutamyl-meso-2,6-diaminopimeloyl-D-alanyl-D-alanine (MNXM1370101; chebi:61388), C95H152N8O28P2, charge -4, SMILES CC(=O)N[C@H]1[C@H](O[C@H]2[C@H](O[C@H](C)C(=O)N[C@@H](C)C(=O)N[C@H](CCC(=O)N[C@@H](CCC[C@@H]([NH3+])C(=O)[O-])C(=O)N[C@H](C)C(=O)N[C@H](C)C(=O)[O-])C(=O)[O-])[C@@H](NC(C)=O)[C@@H](OP(=O)([O-])OP(=O)([O-])OC/C=C(/C)CC/C=C(/C)CC/C=C(/C)CC/C=C(/C)CC/C=C(/C)CC/C=C(/C)CC/C=C(/C)CC/C=C(/C)CC/C=C(\C)CC/C=C(\C)CCC=C(C)C)O[C@@H]2CO)O[C@H](CO)[C@@H](O)[C@@H]1O
- a polyisoprenyl-minor wall teichoic acid (B. subtilis 168) (MNXM164493; metacycM:CPD-19345), C102H167N4O48P5*, charge -5, SMILES [*]O[C@@H]1[C@@H](O)[C@H](O[C@H]2[C@@H](O)[C@@H](CO)O[C@@H](OP(=O)([O-])OC[C@H]3O[C@@H](O[C@H]4[C@@H](O)[C@@H](CO)O[C@@H](OP(=O)([O-])OC[C@@H](O)COP(=O)([O-])O[C@H]5[C@H](O)[C@H](NC(C)=O)[C@H](OC6[C@@H](CO)O[C@H](OP(=O)([O-])OP(=O)([O-])OC/C=C(/C)CC/C=C(/C)CC/C=C(/C)CC/C=C(/C)CC/C=C(/C)CC/C=C(/C)CC/C=C(/C)CC/C=C(/C)CC/C=C(\C)CC/C=C(\C)CCC=C(C)C)[C@H](NC(C)=O)[C@H]6O)O[C@@H]5CO)[C@@H]4NC(C)=O)[C@H](O)[C@@H](O)[C@@H]3O)[C@@H]2NC(C)=O)O[C@H](CO)[C@H]1O
- H2O (WATER; mnx:WATER), H2O, charge 0, SMILES [H]O[H]
EC numbers: 2.7.8.M1

The same reaction in each source database:
- MetaCyc RXN-18061: a polyisoprenyl-minor wall teichoic acid (B. subtilis 168) + Und-PP-[beta-D-GlcNAc-(1->4)]-MurNAc-L-Ala-gamma-D-Glu-meso-DAP-D-Ala-D-Ala + H2O => a peptidoglycan-minor wall teichoic acid complex (B. subtilis 168) + di-trans,octa-cis-undecaprenyl phosphate + di-trans,octa-cis-undecaprenyl diphosphate + 2 H+
- ModelSEED rxn46010: H2O + GlcNAc-(1->4)-MurNAc-pentapeptide-diphosphoundecaprenol + CPD-19345 = H+ + Bactoprenyl diphosphate + di-trans,poly-cis-Undecaprenyl phosphate + Minor-Teichoic-Bacillus-peptidoglycan
